TBK1-IKKepsilon-TANK complex
Organism: Homo sapiens
Complex Portal accession: CPX-6089
Also called: NEMO-TANK-TBK1 complex

Serine/threonine-protein kinase complex that plays a role in antiviral innate immunity.

Properties: TBK1 binds IKBKE. Adaptor proteins NAP1/AZI2 (Q9H6S1), TANK (Q92844) and SINTBAD/TBKBP1 (A7MCY6) form alternative complexes with TBK1 that are localized to distinct subcellular compartments (CPX-6038, CPX-6089 and CPX-6090). TANK, AZI2 and TBKBP1 all bind to the coiled-coil 2 in TBK1 and compete for TBK1 binding for different cellular responses.

Gene Ontology: serine/threonine protein kinase complex (GO:1902554); protein serine/threonine kinase activity (GO:0004674); defense response to virus (GO:0051607); type I interferon signaling pathway (GO:0060337)

Components:
1. IKBKE (Inhibitor of nuclear factor kappa-B kinase subunit epsilon, UniProt Q14164)
2. TANK (TRAF family member-associated NF-kappa-B activator, UniProt Q92844)
3. TBK1 (Serine/threonine-protein kinase TBK1, UniProt Q9UHD2)

EC: 2.7.11.1, 2.7.11.10
Rhea reactions: RHEA:17989, RHEA:19073, RHEA:46608
Evidence: biological system reconstruction evidence based on inference from background scientific knowledge used in manual assertion (ECO:0005547)
References: PMID 23395801, PMID 21931631, PMID 17142768